UDP-α-D-glucuronate biosynthesis (from myo-inositol)

Organisms with evidence: Zea mays, Arabidopsis thaliana, Hordeum vulgare, Lilium longiflorum, Pisum sativum, Vigna radiata
Source: PlantCyc 17.0

Reactions in order:
1. dioxygen + myo-inositol => aldehydo-D-glucuronate + H+ + H2O (EC 1.13.99.1; MYO-INOSITOL-OXYGENASE-RXN)
   enzyme: myo-inositol oxygenase [Arabidopsis thaliana], encoded by MIOX1 (AT1G14520); evidence: PMID 15660207. Note: Although it has sequence similarities with the MIOX4, the activity of the product of Arabidopsis MIOX1 gene has not been experimentally confirmed. Nevertheless, it was shown that the cell wall of Arabidopsis ΔMIOX1 mutant plants was deficient in inositol pathway-derived monosaccharides, therefore supporting the involvement of MIOX1 in conversion of myo-inositol into glucuronate.The Arabidopsis gene MIOX1 belongs to the family of myo-inositol oxygenases.
   enzyme: myo-inositol oxygenase [Arabidopsis thaliana], encoded by MIOX4 (AT4G26260); evidence: PMID 14976233, 15660207. Note: The activity of the product of Arabidopsis MIOX4 gene was studied by heterologous expression in E.coli. The product was shown to have myo-inositol oxigenase activity. This enzyme uses molecular oxygen to catalyze the oxygenative cleavage of myo-inositol to glucuronate, which makes the overall reaction thermodynamically irreversible. Overexpression of the MIOX4 gene in transgenic Arabidopsis plants leads to elevated levels of ascorbic acid, suggesting that this gene may be involved in vitamin C biosynthesis in plants rather than UDP-sugar biosynthesis (UDP-α-D-glucuronate biosynthesis (from myo-inositol), see ).
   enzyme: myo-inositol oxygenase [Arabidopsis thaliana], encoded by MIOX2 (AT2G19800); evidence: PMID 15660207. Note: Although it has sequence similarities with the MIOX4, the activity of the product of Arabidopsis MIOX2 gene has not been experimentally confirmed. Nevertheless, it was shown that the cell wall of Arabidopsis ΔMIOX2 mutant plants was deficient in inositol pathway-derived monosaccharides, therefore supporting the involvement of MIOX2 in conversion of myo-inositol into glucuronate.The Arabidopsis gene MIOX2 belongs to the family of myo-inositol oxygenases.
2. aldehydo-D-glucuronate <=> D-glucopyranuronate (RXN-14693; spontaneous)
3. D-glucopyranuronate + ATP => α-D-glucuronate 1-phosphate + ADP + H+ (EC 2.7.1.43; GLUCURONOKINASE-RXN)
   enzyme: glucuronokinase [Lilium longiflorum], gene not recorded; activated by Mg2+; inhibited by ADP, GDP, UDP-α-D-glucuronate (competitive), α-D-glucuronate 1-phosphate (competitive); evidence: PMID 192151. Note: A glucuronokinase catalyzing the conversion of glucuronate into α-D-glucuronate 1-phosphate in the presence of ATP was partially purified from pollen of Lilium longifolium. The purified enzyme was shown to be susceptible to product inhibition by both the direct product of the reaction, α-D-glucuronate 1-phosphate, and the subsequent pathway metabolite, UDP-D-glucuronate in a linear competitive manner.
   enzyme: glucuronokinase [Vigna radiata], gene not recorded; activated by Mg2+, Mn2+, Co2+; evidence: PMID 13661996. Note: Glucuronokinase activity (conversion of glucuronate into α-D-glucuronate 1-phosphate) was detected in extracts of Phaseolus aureus seedlings. The enzyme was shown to require Mg2+ for activity, although this divalent cation could be replaced by Mn2+ or Co2+.
   enzyme: glucuronokinase [Arabidopsis thaliana], encoded by GlcAK (AT3G01640); evidence: PMID 19951951. Note: GlcAK contributes to the generation of UDP-glucuronate, an important metabolite in sugar interconversion pathways and a vital component of cell wall biosynthesis pathways. GlcAK belongs to the GHMP kinase family (for (Galacto- (EC 2.7.1.6), Homoserine (EC 2.7.1.39), Mevalonate (EC 2.7.1.36), and Phosphomevalonate (EC 2.7.4.2) kinases). Despite its membership in this protein superfamily, it is a novel sugar-1-kinase. However, it appears to be conserved throughout the plant kingdom with putative homologs in lower plants, such as the moss Physcomitrella patens, in some algae and bacteria, and even in some lower animals. Several different in vitro assays were used to confirm the enzymatic activity of this protein. It was highly selective in its use of D-glucoronate as a substrate and it did not phosphorylate D-glucose, D-xylose, L-arabinose, D-galactose, or D-galacturonic acid in vitro. Similarly, GlcAK showed a strict preference for ATP and did not utilize any other nucleotide di- or triphosphate as a donor in the enzymatic assays. GlcAK used Mg2+ as a co-factor, but it could also work with other divalent ions such as Co2+ and Mn2+. The enzyme exhibited Michaelis-Menten kinetics in GlcA substrate saturation experiments, but, it showed a sigmoidal curve when tested with ATP. The latter result is typically indicative of allosteric enzymes with positive substrate cooperativity. Although the subcellular localization of the protein has not been determined, the iPSORT software does not predict the presence of any transmembrane domains or transit peptides indicating that the protein is likely to be cytosolic. Gene expression data indicate that GlcAK transcript abundance patterns roughly coincide with those of upstream and downstream genes in the UDP-D-glucuronate biosynthesis (from myo-inositol) pathway and they all peak in the pollen. A similar protein has been identified in Arabidopsis, (At5g14470), but the gene sequence predicted for it in TAIR9 encodes a truncated protein.
4. H+ + α-D-glucuronate 1-phosphate + UTP <=> UDP-α-D-glucuronate + pyrophosphate (EC 2.7.7.44; 2.7.7.44-RXN)
   enzyme: glucuronate-1-phosphate uridylyltransferase [Arabidopsis thaliana], encoded by AT5G52560; evidence: PMID 16757173, 19509290. Note: USP is a UDP-sugar pyrophosphorylase with a broad substrate specificity [PMID 16757173, 17341835]. Therefore it is likely to participate in several related nucleotide sugar salvage pathways. It may also contribute to the de novo biosynthesis of UDP-GlcA via the UDP-α-D-glucuronate biosynthesis (from myo-inositol) pathway. In one study, it was shown to have a preference for α-D-glucuronate 1-phosphate in the forward direction and UDP-α-D-glucuronate in the reverse direction in vitro. The enzyme also had a strict preference for UTP as a nucleotide donor and required Mn2+ or Mg2+ but did not function with Ca2+. There is some disagreement about whether the enzyme acts on β-L-arabinose 1-phosphate and α-D-xylose 1-phosphate at physiologically relevant levels [PMID 16757173, 17341835]. There was also no direct characterization of the ability of USP to act on α-D-galacturonate 1-phosphate (GalA-1-P), however, if purified recombinant USP is added to a reaction mixture containing the products of GalAK, including GalA-1-P, then UDP-α-D-galacturonate is formed. Expression analysis indicates that USP transcripts are present in Arabidopsis seedlings, rosettes, and inflorescences and UDP-glucuronate pyrophosphorylase activity can also be detected in these organs and tissues although it cannot be conclusively attributed to USP.
   enzyme: UDP-D-glucuronate pyrophosphorylase [Pisum sativum], encoded by USP; evidence: PMID 15326166. Note: The Pisum sativum USP gene was shown to encode a UDP-sugar pyrophosphorylase (UTP:monosaccharide 1-phosphate uridylyltransferase). The enzyme appears to have a preference for galactose 1-phosphate and glucose 1-phosphate as substrates, but is also able to utilize several monosaccharides 1-phosphate including glucuronate 1-phosphate, arabinose 1-phosphate or xylose 1-phosphate. Comparatively, N-acetylglucosamine 1-phosphate is a poor substrate while mannose 1-phosphate and L-fucose 1-phosphate do not serve as substrates. The reaction is reversible and has an absolute requirement for divalent cations such as Mg2+ and Mn2+ for activity.
   enzyme: UDP-D-glucuronate pyrophosphorylase [Hordeum vulgare], gene not recorded; activated by Mg2+; evidence: PMID 5570433. Note: An enzyme with UDP-glucuronate pyrophosphorylase activity was partially purified from barley seedlings. This enzyme was shown to catalyze the reversible conversion of α-D-glucuronate 1-phosphate into UDP-D-glucuronate. The equilibrium constant of the reaction was assessed at 2.9, measured in the direction of glucuronate 1-phosphate formation. Additionally, the enzyme was shown to have a broad pH optima between 8 and 9 (higher pH were not tested due to the unstable nature of UDP-GlcA at high pH values). Divalent cations were shown to be essential for activity of the enzyme. Although Mg2+ was the preferred cation, Mn2+, Co2+, Zn2+ and Ca2+ could also be used albeit far less efficiently than Mg2+.

Genes (6): MIOX1, MIOX4, MIOX2, GlcAK, AT5G52560, USP

Identifier: PWY-4841
Pathway class: UDP-sugar Biosynthesis; Cyclitol Degradation
Expected taxonomic range: Embryophyta
References: PMID 6052452, 14976233, 15660207, 11554483, 5570433, 15134748, 19951951, 15326166

Summary:
General Background In plants, a large amount of the cell-wall biomass is derived from the precursor UDP-glucuronate (UDP-GlcA) through the complex interconversion of nucleotide sugars (for review see [PMID 15134748]). UDP-GlcA is converted to a number of other sugars including UDP-galacturonate, UDP-xylose and UDP-arabinose. UDP-GlcA is synthesized in plants via two independent routes. The more predominant route involves the direct oxidation of UDP-glucose by UDP-glucose dehydrogenase (see UDP-α-D-glucose + H2O + 2 NAD+ => UDP-α-D-glucuronate + 2 NADH + 3 H+). A second pathway (this pathway) however has been described in plants and relies on the oxygenation of myo-inositol. Free myo-inositol is synthesized from glucose-6-phosphate, phytate or acquired from exogenous sources. Key Notes on the Enzymes: Within the inositol oxygenase pathway, myo-inositol is converted into free GlcA by myo-inositol oxygenase (MIOX, EC 1.13.99.1). This enzyme is a key committing step in the pathway as it catalyzes the thermodynamically irreversible oxygenative cleavage of myo-inositol to GlcA. The second step of the pathway involves the conversion of GlcA into GlcA 1-phosphate. This reaction is catalyzed by a glucuronokinase in the presence of ATP and Mg2+. This catalytic activity has been reported in several plants (for example, Zea mays, Nicotiana tabacum, and Glycine max ). It was first characterized in more detail only in Phaseolus aureus and Lilium longifolium [PMID 192151, 13661996], but work on the latter enzyme eventually allowed for the identification of a full-length functional glucuronokinase in Arabidopsis thaliana [PMID 19951951]. The last step of the pathway is catalyzed by enzymes with UDP-glucuronate pyrophosphate activity. One enzyme partially purified from barley seedlings was shown to catalyze the conversion of GlcA 1-phosphate into UDP-GlcA [PMID 5570433]. The study of this enzyme suggested that the production of UDP-GlcA from myo-inositol might be the predominant route in young barley seedlings. A second enzyme isolated from pea sprouts was also shown to catalyze this reaction. Interestingly, this enzyme was able to convert a wide range of monosaccharides 1-phosphate to their activated UDP-sugar form. This enzyme was postulated to be involved in the formation of UDP-sugars at the end of salvage pathways in higher plants [PMID 15326166].
